Characterised fungal biosynthetic genes: rugulosin A (FunBGCs)

Organism: Talaromyces sp. YE3016

Genes, in cluster order
- rugE (QZS37285.1; 146 aa, +): anthrone oxygenase RugE

References: PMID 34432466